Compound: Griseophenone B
KEGG compound C18837

## Properties
* Formula: C16H15ClO6
* Exact mass: 338.0557
* Mol weight: 338.74

## Cross-references
* PubChem: 124489511
